4-amino-1,8-naphthalimide
Homo sapiens, Comparative Toxicogenomics Database, MeSH C086538

4-amino-1,8-naphthalimide results in increased activity of protein:
- CASP3 (PMID 18695944)

4-amino-1,8-naphthalimide results in decreased expression of protein:
- PARP1 (PMID 25499136)

Interactions in context:
- 4-amino-1,8-naphthalimide promotes the reaction [Doxorubicin affects the localization of BAX protein] (PMID 15456408)
- 4-amino-1,8-naphthalimide inhibits the reaction [Arsenic Trioxide results in increased expression of BCL2 protein] (PMID 25972196)
- 4-amino-1,8-naphthalimide promotes the reaction [Arsenic Trioxide results in increased expression of CASP3 protein] (PMID 25499136)
- 4-amino-1,8-naphthalimide promotes the reaction [Doxorubicin results in increased activity of CASP3 protein] (PMID 15456408)
- 4-amino-1,8-naphthalimide inhibits the reaction [Arsenic Trioxide results in decreased expression of CCNB1 mRNA] (PMID 25499136)
- 4-amino-1,8-naphthalimide inhibits the reaction [Arsenic Trioxide results in decreased expression of CCNB1 protein] (PMID 25499136)
- 4-amino-1,8-naphthalimide inhibits the reaction [Arsenic Trioxide results in increased expression of NOS2 protein] (PMID 25972196)
- 4-amino-1,8-naphthalimide inhibits the reaction [Doxorubicin results in increased activity of PARP1 protein] (PMID 15456408)
- 4-amino-1,8-naphthalimide inhibits the reaction [Arsenic Trioxide affects the localization of RELA protein] (PMID 25972196)

Effects on cell and tissue processes:
- 4-amino-1,8-naphthalimide promotes the reaction [Arsenic Trioxide results in increased apoptotic process], in Hep G2 Cells (PMID 25972196)
- Lipopolysaccharides inhibits the reaction [4-amino-1,8-naphthalimide promotes the reaction [Arsenic Trioxide results in increased apoptotic process]], in Hep G2 Cells (PMID 25972196)
- 4-amino-1,8-naphthalimide promotes the reaction [Arsenic Trioxide results in decreased cell population proliferation], in Hep G2 Cells (PMID 25972196)
- Lipopolysaccharides inhibits the reaction [4-amino-1,8-naphthalimide promotes the reaction [Arsenic Trioxide results in decreased cell population proliferation]], in Hep G2 Cells (PMID 25972196)
- 4-amino-1,8-naphthalimide inhibits the reaction [Arsenic Trioxide results in increased mitotic G2 DNA damage checkpoint signaling], in Hep G2 Cells (PMID 25499136)
- 4-amino-1,8-naphthalimide promotes the reaction [Arsenic Trioxide results in increased positive regulation of apoptotic process], in Hep G2 Cells (PMID 25499136)
- 4-amino-1,8-naphthalimide results in decreased positive regulation of DNA repair, in Hep G2 Cells (PMID 25499136)
